Organism: Chloroflexus aurantiacus (strain ATCC 29364 / DSM 637 / Y-400-fl)

Sub-pathway: L-methionine from S-methyl-5-thio-alpha-D-ribose 1-phosphate
Step 1 of 6: Methylthioribose-1-phosphate isomerase, gene mtnA (Chy400_3271), UniProt B9LBK4, EC 5.3.1.23
  5-(methylsulfanyl)-alpha-D-ribose 1-phosphate = 5-(methylsulfanyl)-D-ribulose 1-phosphate [RHEA:19989]
  Evidence for the pathway: by sequence model

Pathway: L-methionine biosynthesis via salvage pathway (amino-acid biosynthesis) in Chloroflexus aurantiacus (strain ATCC 29364 / DSM 637 / Y-400-fl).
